Pathway: L-leucine biosynthesis
Organism: Haemophilus influenzae (strain PittGG)

Class: Amino-acid biosynthesis

Sub-pathway: L-leucine from 3-methyl-2-oxobutanoate
Step 2 of 4: 3-isopropylmalate dehydratase small subunit, gene leuD (CGSHiGG_08530), UniProt A5UIC6, EC 4.2.1.33
  (2R,3S)-3-isopropylmalate = (2S)-2-isopropylmalate [RHEA:32287]
  Evidence for the pathway: by sequence model
